UTF1
Type: protein
Organism: Homo sapiens
Identifier: Q5T230
Protein name: Undifferentiated embryonic cell transcription factor 1

Curated causal relations that act on it:
1. A6/b1 integrin (complex: ITGB1, ITGA6) increases the expression of UTF1 (indirect).
  Evidence (PMID 18757303; Mus musculus): Recombinant human LN-511 alone was suffi- cient to enable self-renewal of mouse ES cells for up to 169 days (31 passages). Cells cultured on LN-511 maintained expression of pluripotency markers, such as Oct4, Sox2, Tert, UTF1, and Nanog ES cells interacted with LN-511 via β1-integrins, mostly a6b1 and aVb1.
2. Av/b1 integrin (complex: ITGB1, ITGAV) increases the expression of UTF1 (indirect).
  Evidence (PMID 18757303; Mus musculus): Recombinant human LN-511 alone was suffi- cient to enable self-renewal of mouse ES cells for up to 169 days (31 passages). Cells cultured on LN-511 maintained expression of pluripotency markers, such as Oct4, Sox2, Tert, UTF1, and Nanog ES cells interacted with LN-511 via β1-integrins, mostly a6b1 and aVb1.